Organism: Mus musculus
Source: CellChatDB v2

Ligand -> receptor pairs (+ joins subunits):
1. Prss3l -> F2r (secreted signaling; KEGG: mmu04080)
2. Try5 -> F2r (secreted signaling; KEGG: mmu04080)
3. Ctsg -> F2r (secreted signaling; KEGG: mmu04080)
4. F2 -> F2r (secreted signaling; KEGG: mmu04080)
5. Gzma -> F2r (secreted signaling; KEGG: mmu04080)
6. Prss2 -> F2r (secreted signaling; KEGG: mmu04080)
7. Try4 -> F2r (secreted signaling; KEGG: mmu04080)
8. Try10 -> F2r (secreted signaling; KEGG: mmu04080)
9. Prss3l -> F2rl1 (secreted signaling; KEGG: mmu04080)
10. Try5 -> F2rl1 (secreted signaling; KEGG: mmu04080)
11. Ctsg -> F2rl1 (secreted signaling; KEGG: mmu04080)
12. F2 -> F2rl1 (secreted signaling; KEGG: mmu04080)
13. Gzma -> F2rl1 (secreted signaling; KEGG: mmu04080)
14. Prss2 -> F2rl1 (secreted signaling; KEGG: mmu04080)
15. Try4 -> F2rl1 (secreted signaling; KEGG: mmu04080)
16. Try10 -> F2rl1 (secreted signaling; KEGG: mmu04080)
17. Prss3l -> F2rl2 (secreted signaling; KEGG: mmu04080)
18. Try5 -> F2rl2 (secreted signaling; KEGG: mmu04080)
19. Ctsg -> F2rl2 (secreted signaling; KEGG: mmu04080)
20. F2 -> F2rl2 (secreted signaling; KEGG: mmu04080)
21. Gzma -> F2rl2 (secreted signaling; KEGG: mmu04080)
22. Prss2 -> F2rl2 (secreted signaling; KEGG: mmu04080)
23. Try4 -> F2rl2 (secreted signaling; KEGG: mmu04080)
24. Try10 -> F2rl2 (secreted signaling; KEGG: mmu04080)
25. Prss3l -> F2rl3 (secreted signaling; KEGG: mmu04080)
26. Try5 -> F2rl3 (secreted signaling; KEGG: mmu04080)
27. Ctsg -> F2rl3 (secreted signaling; KEGG: mmu04080)
28. F2 -> F2rl3 (secreted signaling; KEGG: mmu04080)
29. Gzma -> F2rl3 (secreted signaling; KEGG: mmu04080)
30. Plg -> F2rl3 (secreted signaling; KEGG: mmu04080)
31. Prss2 -> F2rl3 (secreted signaling; KEGG: mmu04080)
32. Try4 -> F2rl3 (secreted signaling; KEGG: mmu04080)
33. Try10 -> F2rl3 (secreted signaling; KEGG: mmu04080)
34. Prss3l -> Pard3 (secreted signaling; KEGG: mmu04080)
35. Try5 -> Pard3 (secreted signaling; KEGG: mmu04080)
36. Ctsg -> Pard3 (secreted signaling; KEGG: mmu04080)
37. F2 -> Pard3 (secreted signaling; KEGG: mmu04080)
38. Gzma -> Pard3 (secreted signaling; KEGG: mmu04080)
39. Plg -> Pard3 (secreted signaling; KEGG: mmu04080)
40. Prss2 -> Pard3 (secreted signaling; KEGG: mmu04080)
41. Try4 -> Pard3 (secreted signaling; KEGG: mmu04080)
42. Try10 -> Pard3 (secreted signaling; KEGG: mmu04080)

Ligand-side genes: Ctsg (Cathepsin G); F2 (Prothrombin); Gzma (Granzyme A); Plg (Plasminogen); Prss2 (Anionic trypsin-2); Prss3l; Try10; Try4 (Trypsin-4); Try5 (Trypsin-5)
Receptor genes: F2r (Proteinase-activated receptor 1); F2rl1 (Proteinase-activated receptor 2); F2rl2 (Proteinase-activated receptor 3); F2rl3 (Proteinase-activated receptor 4); Pard3 (Partitioning defective 3 homolog)

Signalling family: PARs signalling